MNXR110732: beta-naphthol,NADPH:oxygen oxidoreductase (RH-hydroxylating or -epoxidizing)

Reaction: H(+) (MNXM1) + 2-naphthol (MNXM4973) + O2 (MNXM735438) + NADPH (MNXM738702) = NADP(+) (MNXM5) + naphthalene-1,2-diol (MNXM842) + H2O (WATER)
Mass and charge balanced.

The same reaction in each source database:
- KEGG R07020 (beta-naphthol,NADPH:oxygen oxidoreductase (RH-hydroxylating or -epoxidizing)): 2-Naphthol + NADPH + Oxygen + H+ <=> Naphthalene-1,2-diol + NADP+ + H2O
- ModelSEED rxn04827 (beta-Naphthol, NADPH:oxygen oxidoreductase (RH-hydroxylating or -epoxidizing); -epoxidizing); R07020; beta-Naphthol, NADPH:oxygen oxidoreductase (RH-hydroxylating or): NADPH + O2 + H+ + 2-Naphthol = H2O + NADP + 1,2-Naphthalenediol
- VMH HMR_7012: O2 + h + Nicotinamide adenine dinucleotide phosphate - reduced + 2-Naphthol => Water + Nicotinamide adenine dinucleotide phosphate + Naphthalene-1,2-Diol
